GP9: pathway-derived functional interactions
Reactome functional interaction network. Organism: Homo sapiens.

GP9 acts on [catalysis] F9.
GP9 is acted on by [catalysis] F12.
GP9 is functionally linked, without direction, to [catalysis, inhibition, same complex, shared input] F2.
GP9 is functionally linked, without direction, to [same complex, shared input] F11, FLNA, GP1BA, PIK3R1, YWHAZ.
GP9 is functionally linked, without direction, to [same complex] GP1BB, GP5.
GP9 is functionally linked, without direction, to [shared input] SRC.
GP9 is inhibited by (-) [inhibition, same complex, shared input] VWF.
GP9 is inhibited by (-) [inhibition] PROC, SERPINA5, SERPINC1, SERPIND1, SERPINE2.